Protein complexes predicted from mass spectrometry experiments, hu.MAP 3.0, confidence level 4 of 6 (1 is the highest)
Organism: Homo sapiens

Complex 09089.1: UBE2D1, UBE2D3, UBE2D2, THRSP, RNF25, OTUB1, UBE2E2, UBE2D4
Complex 09090.1: CACNG3, CCDC51, NSG2
Complex 09091.1: MECP2, NMNAT1
Complex 09092.1: SMG8, SMG1, CIB3, SMG9
Complex 09093.1: KCNA6, KCNA3, KCNA5, VAT1
Complex 09094.1: OGT, HCFC1, TET2, THAP6, HCFC1R1
Complex 09095.1: CASC3, NUFIP2, PUM2, GPATCH8
Complex 09096.1: P4HA2, CPSF4, P4HB, P4HA1, CSTF2, CSTF1, CPSF1, CSTF3, FIP1L1, SYMPK, CPEB1, WDR33, CSTF2T, CPSF2, CPSF3
Complex 09097.1: RFPL4A, FAM90A26, BRD4, BRD2, BRD3, RFPL4B, FAM90A1
Complex 09098.1: LETM2, DYNLT4, ABHD17B, DYNC2I1, DYNLT2B
Complex 09099.1: IL3RA, SLC22A6, SLC38A7
Complex 09100.1: IGF2R, HSPA13, DSC2
Complex 09101.1: DDX39A, KIF1C, ZC3H11A, EIF4A3, SARNP, THOC5, DDX39B, RSPO1, NCBP3, THOC7, ALKBH5, CCDC9B, ALYREF, THOC6, C19orf47, THOC2, THOC1, THOC3, FYTTD1, POLDIP3, CCDC9, CHTOP
Complex 09102.1: AGO3, AGO4
Complex 09103.1: LDLRAP1, PSD4, NLN
Complex 09104.1: BLTP3B, DIO3, HERC3
Complex 09105.1: LGALS8, ADCY6, CSF3, ITGA2, PTPRG, ITGA3, FLT4, ITGA1, PTPRJ, ALCAM, NECTIN1, PTPRK, SIGIRR, EMB, CSPG4, SDK1, KIAA0319L, C1orf159, PTGFRN, MRC2, LNPEP, HEG1, PROCR, ENPP4
Complex 09106.1: CA1, ABAT, ARMH1, UPF3A
Complex 09107.1: SYNJ1, AP2A2, AP2A1, EPS15, AP2S1, AP1S1, AP2B1, FCHO2, AP1B1, RALBP1, ITSN1, AAK1, AAGAB, NECAP1, REPS2, STON2, AP2M1, REPS1, CCDC32, NECAP2, ITSN2, CALCOCO1, EPS15L1
Complex 09108.1: DIXDC1, NDEL1, CCSER2, DISC1, NDE1
Complex 09109.1: SLC12A8, ATP1A2, P2RY8, HYCC1
Complex 09110.1: CA1, ABAT, ARMH1
Complex 09111.1: NUP155, NUP35, NDC1, SENP2
Complex 09112.1: LPL, XDH, MTRFR, HEMK1
Complex 09113.1: MRPL45, RBM47, PTCD1, MRPL33, TRUB2, MRPL3, MRPL19, MRPL12, MKRN3, MRPL28, MRPL49, MRPL58, RBMS2, MRPL23, MRPL51, MRPL2, RPUSD3, MRPL54, MRPL14, RBMS3, MRPL21, MRPL55, MRPL10, MRPL52, RBM45, APOBEC3F, MCAT, MRPL41, SUPV3L1, MRPL50, MRPL43, GADD45GIP1, PUM2, MRPL30, MRPL24, RPUSD4, MSI2, PABPC5, MTERF3, MALSU1, MRPL53, RCC1L, MRPL34, MRPL57, MRPL32, MRPL20, MRPL13, MRPL9, MRPL4, MRPL1, MRPL37, MRPL18, MRPL44, MRPL47, MRPS30, NGRN, MRPL40, MRPL17, DDX28, MRPS18A, MRPL22, MRPL16, CDKN2AIP, MRPL39, FASTKD2, MRPL35, MRPL15, MRPL27, SLC25A10, YARS2, MRPL11, MRPL42
Complex 09114.1: BTAF1, IPO8, GSDME, RANBP6, CAND2, STK17B, IPO7, SPN, MTOR, KNTC1, NUP160, THADA, HEATR3, NOP9, VPS8, MIGA1, CIP2A, GBF1, HOOK2, SAAL1, VSIG2, IPO9, XPO6, NUP85, XPO4, XPO5, FAM114A2, DIAPH3, XPO7, TNPO3
Complex 09115.1: AXIN1, AMER1, MAP10
Complex 09116.1: GLRB, TCTN1, DNAJA4, TCTN2, B9D2, PGAP6, MKS1, CC2D2A, B9D1
Complex 09117.1: BICDL2, FGF4, CARD9
Complex 09118.1: OLFM1, SLC25A51, PCOLCE2
Complex 09119.1: SH3PXD2B, WIPF3, WASL, ASAP2, WIPF1, NCK2, NCK1, TNK2, CBLB, NHS, PIK3AP1, WIPF2, ARAP1, DOK1, SEMA6A, ARHGEF10L, TNIK
Complex 09120.1: ZNF202, ZNF483, ZNF496
Complex 09121.1: TPM2, AFAP1, MYO18A
Complex 09122.1: DTYMK, CCDC127, PHB2
Complex 09123.1: DPP8, DPP9, ANKRD10
Complex 09124.1: AP5Z1, CDC123, AP5B1, ZFYVE26, SPG11, AP5M1, AP5S1
Complex 09125.1: PPL, CTSV, GGCT, ALOX12B, CSTA, ARG1, S100A8, S100A9, JUP, ACP3, DSP, GM2A, TYMP, FLG, TGM1, AZGP1, CALML3, SERPINB3, S100A7, CASP14, S100A11, SERPINB5, HAL, KLK7, LCN2, DSG1, TGM3, DSC1, ASAH1, PKP1, KIR3DS1, CDSN, ZIC1, ECM1, FLG2, KPRP, SBSN, NCCRP1, S100A7A, HRNR, SERPINA12, SDR9C7, POF1B, EVPL, S100A16, SERPINB12, GSDMA, TREX2, S100A14, CALML5, CPA4, PKP3, FCGBP
Complex 09126.1: NDUFV2, FAM185A, NDUFAF2
Complex 09127.1: CAPN8, CAPNS1, CAPN1, CAPN2, FNTB
Complex 09128.1: L1CAM, MCAM, CNTN1
